# PhnR regulon

Organism: Klebsiella pneumoniae subsp. pneumoniae MGH 78578
Source: RegPrecise 3
Regulator type: Transcription factor
Regulation mode: repressor
Size: 7 genes in 3 operons
Method: comparative genomics reconstruction; positions are relative to the first gene's start codon

Regulated operons:
Operon phnR
  Site: CATTTGGTCTATACCAGATT at -153 (score 5.8)
  phnR (KPN_04062): 2-aminoethylphosphonate utilization regulator, GntR family
Operon phnS-phnT-phnU-phnV
  Site: AATCTGGTCTACACCAGAAT at -45 (score 6.2)
  phnS (KPN_04061): 2-aminoethylphosphonate ABC transporter, periplasmic binding component (TC 3.A.1.9.1)
  phnT (KPN_04060): 2-aminoethylphosphonate ABC transporter, ATP-binding protein (TC 3.A.1.9.1)
  phnU (KPN_04059): 2-aminoethylphosphonate ABC transporter, permease protein I (TC 3.A.1.9.1)
  phnV (KPN_04058): 2-aminoethylphosphonate ABC transporter, permease protein II (TC 3.A.1.9.1)
Operon phnW-phnX
  Site: AATCTGGTATAGACCAAATG at -29 (score 6.5)
  phnW (KPN_04063): 2-aminoethylphosphonate:pyruvate aminotransferase (EC 2.6.1.37)
  phnX (KPN_04064): Phosphonoacetaldehyde hydrolase (EC 3.11.1.1)

Biological process: Phosphonate utilization; 2-aminoethylphosphonate utilization
Effector: 2-aminoethylphosphonate
Regulator family: GntR/Others
Regulator locus tag: KPN_04062
Regulog: PhnR - Enterobacteriales
